conserved hypothetical protein (PA3685)

Organism: Pseudomonas aeruginosa PAO1
Location: Cytoplasmic Membrane
General function: threonylcarbamoyladenosine biosynthetic process, tRNA threonylcarbamoyladenosine modification

Gene Ontology
Process: threonylcarbamoyladenosine biosynthetic process; tRNA threonylcarbamoyladenosine modification